Causal activity model. Organism: Danio rerio.

1. activity of ric1 [PMID 31932796]
   is causally upstream of or within cartilage development [PMID 31932796]

2. activity of ric1 [PMID 31932796]
   is causally upstream of or within secretion [PMID 31932796]

3. activity of rgp1 [PMID 31932796]
   is causally upstream of or within cartilage development [PMID 31932796]

Gene products: rgp1, ric1

Model: ZDB-PUB-200115-5